trans,trans-farnesyl diphosphate biosynthesis

Organism: Mus musculus
Source: MouseCyc (gene list; steps from MetaCyc)

Identifier: PWY-5123
Synonyms: FPP biosynthesis
Pathway class: All-Trans-Farnesyl-PP-Biosynthesis
Part of: superpathway of ergosterol biosynthesis I; polyisoprenoid biosynthesis (E. coli); superpathway of geranylgeranyl diphosphate biosynthesis II (via MEP); superpathway of geranylgeranyldiphosphate biosynthesis I (via mevalonate); superpathway of cholesterol biosynthesis; superpathway of ergosterol biosynthesis II; taxadiene biosynthesis (engineered); superpathway of ubiquinol-8 biosynthesis (early decarboxylation)
Linked pathways: prenyl diphosphate -> methylerythritol phosphate pathway I
Expected taxonomic range: Archaea; Eukaryota; Bacteria
Key reactions: farnesyl diphosphate synthase
References: PMID 14630967, 8631820, 7858223, 16179482, 11289612

Summary (from the reference record of this pathway):
General Background

(2E,6E)-farnesyl diphosphate (farnesyl pyrophosphate, FPP) is a crucial compound involved in the biosynthesis of a variety of terpenoids including sesquiterpenoids and sterols. Moreover, FPP is also used in posttranslational modifications of proteins (farnesylation) which is believed to act as a membrane attachment device.

The biosynthesis of FPP is largely thought to occur in the cytosol where sesquiterpenoids and sterols are produced. This cytosolic FPP is synthesized from the condensation of dimethylallyl diphosphate (dimethylallyl pyrophosphate, DMAPP) and two molecules of isopentenyl diphosphate (isopentenyl pyrophosphate, IPP) originating from the mevalonate pathway I [PMID 16179482, 11289612]. In plants FPP is found not only in the cytosol, but also in plastids and mitochondria [PMID 14630967, 16179482]) where IPP and DMAPP may originate from the methylerythritol phosphate pathway I instead of the mevalonate pathway.

The synthesis of FPP is the result of two head-to-tail condensation reactions: first geranyl diphosphate (geranyl pyrophosphate, GPP) is formed from the condensation of DMAPP and IPP; then another IPP molecule is added to form FPP.

Reactions in order:
1. prenyl diphosphate + 3-methylbut-3-en-1-yl diphosphate => geranyl diphosphate + diphosphate (EC 2.5.1.1; GPPSYN-RXN)
2. geranyl diphosphate + 3-methylbut-3-en-1-yl diphosphate => (2E,6E)-farnesyl diphosphate + diphosphate (EC 2.5.1.10; FPPSYN-RXN)

Genes (6): Fdps, Ggps1, Fntb, Idi1, Idi2, Nudt12
